An enzyme

## Reaction
* H2CO3 = CO2 + H2O

## Reactions in KEGG
* Carbonic acid <=> CO2 + H2O (R00132)
* HCO3- + H+ <=> CO2 + H2O (R10092)

## Substrates
* H2CO3

## Products
* CO2; H2O

## Pathways
* Nitrogen metabolism (map00910)
* Metabolic pathways (map01100)

The enzyme described above: carbonic anhydrase
EC 4.2.1.1
Class: Lyases > Carbon-oxygen lyases > Hydro-lyases
Systematic name: carbonic acid hydro-lyase (carbon-dioxide-forming)
Also called: carbonate dehydratase; anhydrase; carbonate anhydrase; carbonic acid anhydrase; carboxyanhydrase; carbonic anhydrase A; carbonate hydro-lyase; carbonate hydro-lyase (carbon-dioxide-forming)

## Comment
* The enzyme catalyses the reversible hydration of dissolved CO2 to carbonic acid, which dissociates to give hydrogencarbonate above neutral pH. It is widespread and found in archaea, bacteria, and eukaryotes. At least eight distinct classes exist and appear to have evolved independently. A large majority of the enzymes contain a metal cofactor. Zn2+ is the most prevalent, but Cd2+, Co2+, Fe2+, and Mn2+ are also found [8].

## Orthologs
* carbonic anhydrase 4 (CA4, K18246): human CA4
* carbonic anhydrase (csoS3, K28955)
* carbonic anhydrase 2 (CA2, K18245): human CA2
* carbonic anhydrase (K28956)
* carbonic anhydrase (cah, K01674): Arabidopsis ACA5, ACA7, ACA2, ACA1, ACA4, ACA6, ACA3, ACA8
* carbonic anhydrase (CA, K01672): human CA5B, CA14, CA13, CA1, CA3, CA5A, CA6, CA7, CA8, CA9, CA12
* carbonic anhydrase (cynT, can, K01673): budding yeast NCE103; Arabidopsis BCA3, BCA6, BCA4, CA1, BCA5, CA2; E. coli can, cynT
* carbonic anhydrase (cam, K01743)

## History
* EC 4.2.1.1 created 1961, modified 2016

## References
* Keilin D and Mann T. Carbonic anhydrase. Nature 144:442-443 (1939)
* Kannan KK et al. Structure, refinement, and function of carbonic anhydrase isozymes: refinement of human carbonic anhydrase I. Ann N Y Acad Sci 429:49-60 (1984) PMID:6430186
* Murakami H and Sly WS. Purification and characterization of human salivary carbonic anhydrase. J Biol Chem 262:1382-8 (1987) PMID:2433278
* Iverson TM et al. A closer look at the active site of gamma-class carbonic anhydrases: high-resolution crystallographic studies of the carbonic anhydrase from Methanosarcina thermophila. Biochemistry 39:9222-31 (2000) PMID:10924115
* Smith KS and Ferry JG. Prokaryotic carbonic anhydrases. FEMS Microbiol Rev 24:335-66 (2000) PMID:10978542
* Cronk JD et al. Crystal structure of E. coli beta-carbonic anhydrase, an enzyme with an unusual pH-dependent activity. Protein Sci 10:911-22 (2001) PMID:11316870
* Merlin C et al. Why is carbonic anhydrase essential to Escherichia coli? J Bacteriol 185:6415-24 (2003) PMID:14563877
* Hirakawa Y et al. Characterization of a novel type of carbonic anhydrase that acts without metal cofactors. BMC Biol 19:105 (2021) PMID:34006275
